Organism: Rhizobium etli (strain CIAT 652)

Sub-pathway: protoporphyrinogen-IX from coproporphyrinogen-III (O2 route)
Step 1 of 1: Oxygen-dependent coproporphyrinogen-III oxidase, gene hemF (RHECIAT_CH0003206), UniProt B3PV29, EC 1.3.3.3
  coproporphyrinogen III + O2 + 2 H(+) = protoporphyrinogen IX + 2 CO2 + 2 H2O [RHEA:18257]
  Cofactors: a divalent metal cation
  Location: Cytoplasm
  Evidence for the pathway: by sequence model

Pathway: protoporphyrin-IX biosynthesis (porphyrin-containing compound metabolism) in Rhizobium etli (strain CIAT 652).
